Reaction: (Z)-1-(L-cysteinylglycin-S-yl)-N-hydroxy-omega-(methylsulfanyl)nonan-1-imine + H2O = (Z)-1-(L-cystein-S-yl)-N-hydroxy-omega-(methylsulfanyl)nonan-1-imine + glycine
Mass and charge balanced.

The same reaction in each source database:
- MetaCyc: (Z)-1-(L-cysteinylglycin-S-yl)-N-hydroxy-omega-(methylsulfanyl)nonan-1-imine + H2O => (Z)-1-(L-cystein-S-yl)-N-hydroxy-omega-(methylsulfanyl)nonan-1-imine + glycine
- ModelSEED: H2O + 9-methylthiononylhydroximoyl-cysteinylglycine = Glycine + S-9-methylthiononylhydroximoyl-L-cysteine

Names: cysteinylglycine-S-conjugate dipeptidase
EC numbers: 3.4.13.23 (cysteinylglycine-S-conjugate dipeptidase)
Source identifiers: MetaCyc RXN-19587, ModelSEED rxn47415
MetaNetX MNXR187427
